A mathematical model

Compartments: compartment (size 1); A1 (size 1); A2 (size 1); Central (size 1)

Species
- AR [A1]: symbol AR_A1; initial 0; KEGG C01751; CHEBI:52679
- AR [A2]: symbol AR_A2; initial 0; CHEBI:52679; KEGG C01751
- AR [Central]: symbol AR_Central; initial 0.01; KEGG C01751; CHEBI:52679
- AR_Dose: in compartment; initial 485; CHEBI:52679; KEGG C01751
- F1: in compartment; initial 0; fixed. This was made a species so that it could behave as a modifier in a reaction. 52% of the dose is absorbed into A1 for t > lag_time_2.
- F2: in compartment; initial 0; fixed. This was made a species so that it could behave as a modifier in a reaction. 48% of the dose is absorbed into A2 for t > lag_time_2.

Reactions
1. reaction: AR_Dose => AR [A1]
   modifier: F1 (raises the rate)
   rate = modifier_function(F1, AR_Dose)
2. reaction_1: AR_Dose => AR [A2]
   modifier: F2 (raises the rate)
   rate = modifier_function(F2, AR_Dose)
3. reaction_2: AR [A1] => AR [Central]
   rate = k_a_1 * AR_A1
4. reaction_3: AR [A2] => AR [Central]
   rate = k_a_2 * AR_A2
5. reaction_4: (nothing) => AR [Central]
   rate = Central * Constant_flux__irreversible(base)
6. reaction_5: AR [Central] => (nothing)
   rate = Central * CL_V * AR_Central

Rules and equations
- F1 = {0 if time < Lag_time_1; otherwise {0.1 if time >= Lag_time_1 and time < Lag_time_2; otherwise 0.052}}
- F2 = {0 if time < Lag_time_2; otherwise 0.048}

Functions
- Constant_flux__irreversible(v) = v
- modifier_function(modifier, drug) = modifier * drug

Parameters
Lag_time_1 = 0.9; Lag_time_2 = 4.7; k_a_1 = 0.3; k_a_2 = 1.8; base = 0.32; CL_V (CL/V) = 20

This is Landberg2009 - Alkylresorcinol Dose Response (BioModels BIOMD0000000948).

Publication: PMID 19056600
Annotated as: EFO:0001757

Pharmacokinetic model of alkylresorcinols. Both plasma AR concentrations and urinary metabolites in 24-h samples showed a dose-response relation to increased AR intake, which strongly supports the hypothesis that ARs and their metabolites may be useful as biomarkers of whole-grain wheat and rye intakes.